Text mining of the figure suggests these Homo sapiens genes: BCL2, GATA4, HSF1

Caption: Isoform-specific nuclear targets of CaMKII in cardiomyocytes. CaMKIIδ9 activates the NF-κB pathway by phosphorylating the IKK complex, leading to IκB degradation and p65/p50 nuclear translocation, thereby promoting inflammatory and injury-responsive gene expression [6,7]. In parallel, nuclear CaMKIIδB phosphorylates transcriptional regulators: it enhances GATA4-dependent activation of the BCL2 promoter and modifies HSF1 at Ser230, inducing iHSP70 expression and cytoprotection [37,38] By contrast, cytosolic CaMKIIδC phosphorylates calcineurin A, restraining NFAT nuclear translocation and thereby antagonizing maladaptive hypertrophy [40] Together, these isoform-specific programs couple calcium signals to pro-survival, inflammatory, and anti-hypertrophic transcriptional outputs in the stressed heart
Paper: Nuclear CaMKII Isoforms as Regulators of Transcription: From Developmental to Pathological Persistence. Areli Marlene Gaytán-Gómez, et al. Med Sci (Basel). 2025 Dec;13(4). PMC12642011, F3
Pathway figure: Isoform-specific nuclear targets of CaMKII in cardiomyocytes
